PHO87 (SGD:S000000633)
GO-CAM causal activity model. Organism: Saccharomyces cerevisiae S288C.

Annotated activities:
- PHO87 acts in regulation of phosphate transmembrane transport [PMID 12821119]
- PHO87 acts in phosphate ion transport [PMID 11779791]
- PHO87 acts causally upstream of or within detection of phosphate ion [PMID 12581367]
- PHO87 acts in polyphosphate metabolic process [PMID 17804816]
- PHO87 acts in plasma membrane selenite transport [PMID 20688911]
- PHO87 has phosphate transmembrane transporter activity [PMID 11779791]
Other statements:
- PHO87 (located in cell periphery) [PMID 26928762]
- PHO87 (located in plasma membrane) [PMID 21143198]